Organism: Sulfurimonas denitrificans (strain ATCC 33889 / DSM 1251) (Thiomicrospira denitrificans (strain ATCC 33889 / DSM 1251))

Sub-pathway: 5-aminolevulinate from L-glutamyl-tRNA(Glu)
Step 1 of 2: Glutamyl-tRNA reductase, gene hemA (Suden_0859), UniProt Q30S94, EC 1.2.1.70
  (S)-4-amino-5-oxopentanoate + tRNA(Glu) + NADP(+) = L-glutamyl-tRNA(Glu) + NADPH + H(+) [RHEA:12344]
  Evidence for the pathway: by sequence model
Step 2 of 2: Glutamate-1-semialdehyde 2,1-aminomutase, gene hemL (Suden_1109), UniProt Q30RJ4, EC 5.4.3.8
  (S)-4-amino-5-oxopentanoate = 5-aminolevulinate [RHEA:14265]
  Cofactors: pyridoxal 5'-phosphate
  Location: Cytoplasm
  Evidence for the pathway: by sequence model

Sub-pathway: coproporphyrinogen-III from 5-aminolevulinate
Step 2 of 4: Porphobilinogen deaminase, gene hemC (Suden_0863), UniProt Q30S90, EC 2.5.1.61
  4 porphobilinogen + H2O = hydroxymethylbilane + 4 NH4(+) [RHEA:13185]
  Cofactors: dipyrromethane
  Evidence for the pathway: by sequence model
Step 4 of 4: Uroporphyrinogen decarboxylase, gene hemE (Suden_0634), UniProt Q30SW8, EC 4.1.1.37
  uroporphyrinogen III + 4 H(+) = coproporphyrinogen III + 4 CO2 [RHEA:19865]
  Location: Cytoplasm
  Evidence for the pathway: by sequence model

Pathway: protoporphyrin-IX biosynthesis (porphyrin-containing compound metabolism) in Sulfurimonas denitrificans (strain ATCC 33889 / DSM 1251) (Thiomicrospira denitrificans (strain ATCC 33889 / DSM 1251)).
